Receptors implicated in the internalisation of Mycobacterium sp
March of Mycobacterium: miRNAs intercept host cell CD40 signalling. Prashant Chauhan, et al. Clin Transl Immunology. 2020;9(10):e1179. PMC7541823, F1

Receptors implicated in the internalisation of Mycobacterium sp. and intracellular sensors. (1) Pulmonary Mycobacterium infection begins with the bacilli entering into the airway where airway epithelial cells (AEC) respond by synthesising antimicrobial peptides (AMPs) and proteins, for example, Collectins Surfactant protein A (SP‐A) and SP‐D proteins. (2) These proteins opsonise the bacteria and facilitate phagocytic uptake by alveolar macrophages through SP‐A receptors. (3) Mycolic acid and lipoteichoic acid in the Mtb cell membrane play distinct roles in receptor‐mediated internalisation. Lipoteichoic acid binds to the MARCO (Class‐A scavenger receptor) and affects cytokine production in a TLR2‐dependent manner. (4) The entry of Mycobacterium is also supported by an array of pattern recognition receptors (PRRs) including, Toll‐Like receptors (TLRs) TLR4‐CD14, TLR2, Mannose receptors, immunoglobulin G (IgG)‐coated Mycobacteria via FcγRs and Scavenger receptors that bind lipopolysaccharides of gram‐negative bacteria and lipoteichoic acid of gram‐positive bacteria. (5) The abundance of C3 and C3bi proteins in broncho‐alveolar lavage fluid marks the Mycobacterium for complement‐mediated lysis through the alternative pathway. This binding also enhances its phagocytic uptake via complement receptors expressed by alveolar APCs. (6) Serum‐derived ligands facilitate pathogen uptake via receptors CR1, CR3 and CR4 and translocated to membrane‐bound phagosomes. CR3 through its interaction with Mannosyl‐phosphatidyl‐Myo‐inositol‐based glycolipids (PIM) can also facilitate Mycobacterium uptake. (7) A battery of major virulence proteins from mycobacterial species are reported. Lipoarabinomannan (LAM) and mannosylated LAM (ManLAM) are two major representatives. Others include HSP60/65, 38kDa protein/Ag38, Mtb resuscitation‐promoting factor (RpfB), ESAT‐6, CFP‐10, MPT83, PE‐PGRS33, and these factors have different mechanisms of binding to the host cells. (8) The C‐type lectin and DC‐Sign receptors (CD209) mediate Mtb entry via binding to PIM similarly. Other CLRs are Mincle and Dectin‐1 that may also mediate the internalisation process through unknown mechanisms. Intracellular Sensors: (9) During Mtb infection, the lysosomal release of cathepsin B (CTS‐B) plays an important role in NLRP3‐inflammasome activation and subsequent rise in IL‐1β production. This pathway may also control pyroptosis. (10) TLR3 and TLR8 are activated by mycobacterial RNA while undermethylated CpG motifs from the Mtb genome may activate TLR9 to elicit the cytokine biosynthesis. (11) Many other intracellular sensors of mycobacterial moieties have been reported. These include RIG‐1, MDA‐5 and PKR that may contribute to the upregulation of Type‐I IFNs. NOD2 activation may occur through GMDP which is a metabolite of the Mtb cell wall. (12) Cytosolic DNA sensor AIM‐2 mediates IL‐1β and IL‐18 production in response to Mtb. IFI16 is an innate immune sensor for intracellular DNA that may lead to the activation of the cytosolic surveillance pathway (CSP).

Candidate Homo sapiens genes, from OCR of the figure and alias matching: TLR2, CD36, MARCO, CR1, CD14, ELL, TLR3, TLR9, APC, NLRP3, NOD2, AIM2, IFI16
